Possible Homo sapiens genes, matched automatically to the figure's text: GRB2, ILK, PTEN, PDK1, TOX2, CDC37, TSC1, BAD, TSC2, MDM2, RHEB, NANOG, EIF4E

Caption: Many signals overlap with PI3K/AKT/mTOR pathways in tumor-specific CD8+ T cells. PI3K/AKT signaling is a canonical pathway enriched for molecules corresponding to differentially expressed genes of tumor-specific CD8+ T cells from the tumor relative to the periphery (p-value = 4.1E-2, right-tailed Fisher Exact Test). These molecules are outlined in purple with red fill representing overexpression and green fill representing decreased expression in T cells from the tumor relative to the periphery; color intensity corresponds to the extent of expression difference. mTOR (or FRAP1) was previously published as being down-regulated in TIL and was predicted by our analysis to be an upstream regulator of differential gene expression (fold-change = −3.1, and p-value of overlap = 2E-2, right-tailed Fisher Exact Test). Differentially-expressed genes and corresponding fold-changes have been previously published and were reanalyzed through the use of QIAGEN’s Ingenuity®Pathway Analysis (IPA®, QIAGEN Redwood City, www.qiagen.com/ingenuity) []. Both direct and indirect relationships were assessed in the Ingenuity knowledge base reference set with a confidence threshold of previous experimental observation in T cells.
Paper: Targeting Transcriptional Regulators of CD8+ T Cell Dysfunction to Boost Anti-Tumor Immunity. Katherine A. Waugh, et al. Vaccines (Basel). 2015 Sep;3(3):771-802. PMC4586477, Figure 5
Pathway figure: Many signals overlap with PI3K/AKT/mTOR pathways in tumor-specific CD8+ T cells
